References for The Bacteriocin 41 Immunity Protein (Bac41IP) Family (TC 9.B.91)
============================================================

Tomita, H., E. Kamei, and Y. Ike. (2008). Cloning and genetic analyses of the bacteriocin 41 determinant encoded on the Enterococcus faecalis pheromone-responsive conjugative plasmid pYI14: a novel bacteriocin complemented by two extracellular components (lysin and activator). J. Bacteriol. 190: 2075-2085.